Receptor: Itga2
Organism: Mus musculus
Protein name: Integrin alpha-2

Ligands in cell-cell communication lists:
- Tnc (Tenascin): listed by Cain 2020, CellTalkDB, ConnectomeDB2025, LIANA mouse consensus, NicheNet v1, OmniPath ligrecextra, Skelly 2018; inferred from the human pair; predicted; stimulation; PMID 26055518, 9219848
- Chad (Chondroadherin): listed by Cain 2020, CellTalkDB, ConnectomeDB2025, NicheNet v1, OmniPath ligrecextra, Skelly 2018; inferred from the human pair; stimulation; PMID 24616121, 9281592
- Col2a1 (Collagen alpha-1(II) chain): listed by Cain 2020, CellTalkDB, ConnectomeDB2025, NicheNet v1, OmniPath ligrecextra, Skelly 2018; inferred from the human pair; stimulation; PMID 10986291, 10713152, 16043429, 7520045, 7688313, 23922814
- Fn1 (Fibronectin): listed by Cain 2020, ConnectomeDB2025, LIANA mouse consensus, NicheNet v1, OmniPath ligrecextra, Skelly 2018; inferred from the human pair; stimulation; PMID 7688313
- Lama1 (Laminin subunit alpha-1): listed by Cain 2020, CellTalkDB, ConnectomeDB2025, NicheNet v1, OmniPath ligrecextra, Skelly 2018; inferred from the human pair; stimulation; PMID 9688542
- Col1a1 (Collagen alpha-1(I) chain): listed by Cain 2020, ConnectomeDB2025, NicheNet v1, OmniPath ligrecextra, Skelly 2018; inferred from the human pair; stimulation; PMID 16043429, 33026975, 7688313, 11856343, 11359786, 2156854, 10617582
- Col1a2 (Collagen alpha-2(I) chain): listed by Cain 2020, CellTalkDB, ConnectomeDB2025, OmniPath ligrecextra, Skelly 2018; inferred from the human pair; stimulation; PMID 23132859, 16043429, 33026975, 2156854, 17485091
- Col4a3 (Collagen alpha-3(IV) chain): listed by Cain 2020, CellTalkDB, ConnectomeDB2025, OmniPath ligrecextra, Skelly 2018; inferred from the human pair; PMID 24480069, 10381815, 12123670, 32196115
- Col8a1 (Collagen alpha-1(VIII) chain): listed by Cain 2020, CellTalkDB, ConnectomeDB2025, OmniPath ligrecextra, Skelly 2018; inferred from the human pair; PMID 12482545, 10666376, 16713569
- Hspg2 (Basement membrane-specific heparan sulfate proteoglycan core protein): listed by Cain 2020, ConnectomeDB2025, LIANA mouse consensus, NicheNet v1, Skelly 2018; inferred from the human pair; predicted; PMID 15240572, 24509440
- Lama2 (Laminin subunit alpha-2): listed by Cain 2020, CellTalkDB, ConnectomeDB2025, OmniPath ligrecextra, Skelly 2018; inferred from the human pair; stimulation; PMID 9688542, 9361014, 32196115
- Col11a1 (Collagen alpha-1(XI) chain): listed by Cain 2020, ConnectomeDB2025, OmniPath ligrecextra, Skelly 2018; inferred from the human pair; stimulation; PMID 36233024, 32196115
- Col3a1 (Collagen alpha-1(III) chain): listed by Cain 2020, ConnectomeDB2025, OmniPath ligrecextra, Skelly 2018; inferred from the human pair; stimulation; PMID 14970208, 16043429, 33026975
- Col4a1 (Collagen alpha-1(IV) chain): listed by Cain 2020, ConnectomeDB2025, OmniPath ligrecextra, Skelly 2018; inferred from the human pair; stimulation; PMID 10381815, 33026975, 23922814, 15647274, 10617582
- Col4a4 (Collagen alpha-4(IV) chain): listed by Cain 2020, ConnectomeDB2025, OmniPath ligrecextra, Skelly 2018; inferred from the human pair; stimulation; PMID 10381815, 12123670, 32196115
- Lamb1 (Laminin subunit beta-1): listed by Cain 2020, NicheNet v1, OmniPath ligrecextra, Skelly 2018; predicted; stimulation; PMID 32196115
- Lamc3 (Laminin subunit gamma-3): listed by Cain 2020, NicheNet v1, OmniPath ligrecextra, Skelly 2018; stimulation; PMID 32196115
- Col4a5 (Collagen alpha-5(IV) chain): listed by Cain 2020, ConnectomeDB2025, Skelly 2018; inferred from the human pair; PMID 10381815
- Col4a6: listed by Cain 2020, ConnectomeDB2025, Skelly 2018; inferred from the human pair; PMID 10381815, 12123670
- Col6a1 (Collagen alpha-1(VI) chain): listed by Cain 2020, OmniPath ligrecextra, Skelly 2018; stimulation; PMID 32196115
- Col7a1 (Collagen alpha-1(VII) chain): listed by Cain 2020, OmniPath ligrecextra, Skelly 2018; PMID 32196115
- Dusp18 (Dual specificity protein phosphatase 18): listed by Cain 2020, NicheNet v1, OmniPath ligrecextra; stimulation
- Lama5 (Laminin subunit alpha-5): listed by Cain 2020, OmniPath ligrecextra, Skelly 2018; stimulation; PMID 32196115
- Lamb3 (Laminin subunit beta-3): listed by Cain 2020, OmniPath ligrecextra, Skelly 2018; stimulation; PMID 32196115
- Lamc2 (Laminin subunit gamma-2): listed by Cain 2020, NicheNet v1, Skelly 2018; predicted
- Mmp1a (Interstitial collagenase A): listed by ConnectomeDB2025, LIANA mouse consensus, OmniPath ligrecextra; inferred from the human pair; PMID 11359774, 11359786
- Col6a2 (Collagen alpha-2(VI) chain): listed by Cain 2020, Skelly 2018
- Col6a3: listed by Cain 2020, Skelly 2018
- Lamc1 (Laminin subunit gamma-1): listed by Cain 2020, Skelly 2018
- B1AVK5: listed by OmniPath ligrecextra; stimulation; PMID 32196115, 10381815
- Cdh1 (Cadherin-1): listed by ConnectomeDB2025; inferred from the human pair; PMID 12392763
- Col11a2 (Collagen alpha-2(XI) chain): listed by ConnectomeDB2025; inferred from the human pair; PMID 36233024
- Col4a2 (Collagen alpha-2(IV) chain): listed by ConnectomeDB2025; inferred from the human pair; PMID 10381815, 12123670
- Col5a1 (Collagen alpha-1(V) chain): listed by ConnectomeDB2025; inferred from the human pair; PMID 14970208
- D3YWD1: listed by OmniPath ligrecextra; stimulation; PMID 32196115
- D3Z7D5: listed by OmniPath ligrecextra; stimulation; PMID 32196115
- E9PZ16: listed by OmniPath ligrecextra; stimulation; PMID 15240572
- F2 (Prothrombin): listed by Yuzwa 2016
- F8VQJ3: listed by OmniPath ligrecextra; stimulation; PMID 32196115
- G5E874: listed by OmniPath ligrecextra; stimulation; PMID 32196115
- G5E8A9: listed by OmniPath ligrecextra; PMID 11359774, 11359786
- Itgb1 (Integrin beta-1): listed by NicheNet v1; predicted
- Lgals3 (Galectin-3): listed by NicheNet v1; predicted
- PF4V1: listed by Yuzwa 2016
- Ppbp: listed by Yuzwa 2016
- Q63ZW6: listed by OmniPath ligrecextra; PMID 32196115, 10381815
- Thbs1 (Thrombospondin-1): listed by CellTalkDB; PMID 9529384, 10397731
- Ttr (Transthyretin): listed by Yuzwa 2016
- Vegfd (Vascular endothelial growth factor D): listed by OmniPath ligrecextra; PMID 32196115
- Vwf (von Willebrand factor): listed by CellTalkDB; PMID 20371742